Organism: Homo sapiens
Source: UniProt tissue, tissue

Members (8):
1. CD47, CUZD1, DPH1, DRAM2, PIK3CD, PTTG2, SFRP4, TCEAL7

Category: Ovarian tumors